Possible Homo sapiens genes, matched automatically to the figure's text: IL1B, AIM2, CGAS

Caption: Major mechanisms underlying induction of the host immune response by VPM1002 and M. tuberculosis (Mtb) (for further details see text). (A) VPM1002. VPM1002 (rBCGΔureC::Hly) expresses listeriolysin and lacks urease C activity. Following phagocytosis, VPM1002 ends up in a phagosome. Principally phagosomes become acidic after uptake of particles, but BCG and Mtb actively keep the phagosomal pH neutral. Due to the absence of ureaseC in VPM1002, acidification takes place. This facilitates perturbation of the phagosomal membrane by biologically active listeriolysin. (1) Membrane perturbation allows egress of antigens into the cytosol for processing through the MHC class I pathway. (2) Perturbation can lead to apoptosis. (3) Double-strand DNA released into the cytosol is sensed by absence in melanoma 2 (AIM2). (4) AIM2 activates the inflammasome to generate IL-1β and IL-18. (5) Cyclic GMP-AMP synthase (cGAS) is formed which is then transformed into cyclic guanosine monophosphate-adenosine monophosphate (cGAMP). (6) The latter molecule is sensed by stimulator of IFN genes (STING) which induces autophagy and type I IFN responses. (7) Antigen egress into the cytosol allows stimulation of CD8 T cells in addition to CD4 T cells. (8) Apoptosis promotes crosspriming. (9) Autophagy accelerates elimination of VPM1002 and improves antigen presentation and T cell stimulation. (10) IL-1β and IL-18 induce an inflammatory response. Through these mechanisms, VPM1002 induces an immune response with more depth and breadth than parental BCG (B) Mtb. The genome of Mtb comprises the region of difference 1 (RD-1) which encodes numerous virulence factors which are absent in BCG. Notably genes for Esx dependent mechanisms cause perturbation of phagosomal membranes, very similar to VPM1002. For further details see (A). Because the RD-1 encoded gene products are not degraded after their egress into the cytosol, pathologic consequences prevail. Moreover, RD-1 encoded gene products are not controlled by pH. Hence, inbuilt safety mechanisms of VPM1002 are absent from Mtb (see also ).
Paper: Vaccination Against Tuberculosis: Revamping BCG by Molecular Genetics Guided by Immunology. Stefan H. E. Kaufmann. Front Immunol. 2020;11:316. PMC7056705, FIGURE 2
Pathway figure: Major mechanisms underlying induction of the host immune response by VPM1002 and M
